UDP-D-galactose + GD2 <=> UDP + GD1b
KEGG reaction R05948

## Equation
UDP-D-galactose + GD2 <=> UDP + GD1b

## Pathways
Glycosphingolipid biosynthesis - ganglio series (map00604)
Metabolic pathways (map01100)

## Enzymes
ganglioside galactosyltransferase (EC 2.4.1.62)

## Orthologs
ganglioside galactosyltransferase (B3GALT4, K00715): human B3GALT4

## Comment
Same as: R05110
